Pathway figure: Methylobacterium Genome Sequences: A Reference Blueprint to Investigate Microbial Metabolism of C1 Compounds from Natural and Industrial Sources
Paper: Methylobacterium Genome Sequences: A Reference Blueprint to Investigate Microbial Metabolism of C1 Compounds from Natural and Industrial Sources. Stéphane Vuilleumier, et al. PLoS One. 2009;4(5):e5584. PMC2680597, Figure 1
Candidate Homo sapiens genes, from OCR of the figure and alias matching: HPR, GCK, C3, C2, MSD, C5, PCCA, PCCB

Caption: Full lines, H4MPT-dependent pathway, H4F-dependent pathway, serine cycle and ethylmalonyl-CoA pathway for glyoxylate regeneration; broken line, tricarboxylic acid cycle reactions (2-oxoglutarate dehydrogenase activity (and a dissimilatory TCA cycle) are not essential for methylotrophic growth , ). Key pathway outputs used for carbon assimilation (biomass production) are shown in bold italics. Genes involved in the serine cycle, the TCA cycle and in the ethylmalonyl-CoA pathway are indicated. Genes given on the same line and not separated by hyphens are closely associated on the chromosome. Genes and their arrangement on the chromosome are strongly conserved in strains AM1 and DM4 (see Suppl. ), except the mau cluster for methylamine utilization and the dcm cluster for dichloromethane utilization which are unique to strain AM1 and strain DM4, respectively.
